ergotamine biosynthesis

Source: MetaCyc pathway diagram

Identifier: PWY-6495

Processes:
1. chanoclavine-I aldehyde => H2O + 6,8-dimethyl-6,7,8,9-tetradehydroergoline
2. 6,8-dimethyl-6,7,8,9-tetradehydroergoline + NADPH + H+ => agroclavine + NADP+
   catalysed by: EasG
3. NADPH + O2 + H+ + agroclavine => NADP+ + H2O + elymoclavine
4. elymoclavine + H+ + O2 + NADPH => elymoclavine aldehyde + NADP+ + 2 H2O
   catalysed by: CloA
5. NADPH + elymoclavine aldehyde + O2 => H2O + paspalate + NADP+
   catalysed by: CloA
6. paspalate => lysergate
7. A + ala + pro + H+ + lysergate + phe => 3 H2O + ergotamine + A(H2)
   catalysed by: D-lysergyl-peptide synthetase (LPS2, LPS1)
